Curated chemical-gene interactions, Comparative Toxicogenomics Database
Organism: Rattus norvegicus

The compound results in increased expression of mRNA:
- Acta2, Col1a1, Col3a1, Mmp2, Tgfb1 (PMID 39218321)
- Nppa, Nppb, Pfkm (PMID 37269933)
- Agtr2 (PMID 12969123)

The compound results in decreased expression of mRNA:
- Cpt1a, Myh6, Pdha1 (PMID 37269933)
- Hmox1, Nfe2l2 (PMID 39218321)

The compound results in decreased expression of protein:
- Esrra, Ppargc1a, Ppargc1b, Tfam (PMID 37269933)

The compound results in increased expression of protein:
- Acta2 (PMID 39218321)
- Agtr2 (PMID 12969123)
- Ednrb (PMID 15007106)

Interactions in context:
- Spironolactone inhibits the reaction [the compound results in increased expression of ACTA2 mRNA] (PMID 39218321)
- Ursolic Acid inhibits the reaction [the compound results in increased expression of ACTA2 mRNA] (PMID 39218321)
- Ursolic Acid inhibits the reaction [the compound results in increased expression of ACTA2 protein] (PMID 39218321)
- Spironolactone inhibits the reaction [the compound results in increased expression of COL1A1 mRNA] (PMID 39218321)
- Ursolic Acid inhibits the reaction [the compound results in increased expression of COL1A1 mRNA] (PMID 39218321)
- Spironolactone inhibits the reaction [the compound results in increased expression of COL3A1 mRNA] (PMID 39218321)
- Ursolic Acid inhibits the reaction [the compound results in increased expression of COL3A1 mRNA] (PMID 39218321)
- celastrol methyl ester inhibits the reaction [the compound results in decreased expression of CPT1A mRNA] (PMID 37269933)
- PPARA protein promotes the reaction [celastrol methyl ester inhibits the reaction [the compound results in decreased expression of CPT1A mRNA]] (PMID 37269933)
- celastrol methyl ester inhibits the reaction [the compound results in decreased expression of ESRRA protein] (PMID 37269933)
- PPARA protein promotes the reaction [celastrol methyl ester inhibits the reaction [the compound results in decreased expression of ESRRA protein]] (PMID 37269933)
- Spironolactone inhibits the reaction [the compound results in decreased expression of HMOX1 mRNA] (PMID 39218321)
- Ursolic Acid inhibits the reaction [the compound results in decreased expression of HMOX1 mRNA] (PMID 39218321)
- Spironolactone inhibits the reaction [the compound results in increased expression of MMP2 mRNA] (PMID 39218321)
- Ursolic Acid inhibits the reaction [the compound results in increased expression of MMP2 mRNA] (PMID 39218321)
- celastrol methyl ester inhibits the reaction [the compound results in decreased expression of MYH6 mRNA alternative form] (PMID 37269933)
- Spironolactone inhibits the reaction [the compound results in decreased expression of NFE2L2 mRNA] (PMID 39218321)
- Ursolic Acid inhibits the reaction [the compound results in decreased expression of NFE2L2 mRNA] (PMID 39218321)
- celastrol methyl ester inhibits the reaction [the compound results in increased expression of NPPA mRNA] (PMID 37269933)
- celastrol methyl ester inhibits the reaction [the compound results in increased expression of NPPB mRNA] (PMID 37269933)
- celastrol methyl ester inhibits the reaction [the compound results in decreased expression of PDHA1 mRNA] (PMID 37269933)
- PPARA protein promotes the reaction [celastrol methyl ester inhibits the reaction [the compound results in decreased expression of PDHA1 mRNA]] (PMID 37269933)
- celastrol methyl ester inhibits the reaction [the compound results in increased expression of PFKM mRNA] (PMID 37269933)
- PPARA protein promotes the reaction [celastrol methyl ester inhibits the reaction [the compound results in increased expression of PFKM mRNA]] (PMID 37269933)
- PPARA protein promotes the reaction [celastrol methyl ester inhibits the reaction [the compound results in decreased expression of TFAM protein]] (PMID 37269933)
- celastrol methyl ester inhibits the reaction [the compound results in decreased expression of PPARGC1A protein] (PMID 37269933)
- celastrol methyl ester inhibits the reaction [the compound results in decreased expression of PPARGC1B protein] (PMID 37269933)
- celastrol methyl ester inhibits the reaction [the compound results in decreased expression of TFAM protein] (PMID 37269933)
- Spironolactone inhibits the reaction [the compound results in increased expression of TGFB1 mRNA] (PMID 39218321)
- Ursolic Acid inhibits the reaction [the compound results in increased expression of TGFB1 mRNA] (PMID 39218321)

Effects on cell and tissue processes:
- the compound results in increased negative regulation of superoxide dismutase activity, in Heart, Fibroblasts (PMID 39218321)
- Spironolactone inhibits the reaction [the compound results in increased negative regulation of superoxide dismutase activity], in Heart, Fibroblasts (PMID 39218321)
- Ursolic Acid inhibits the reaction [the compound results in increased negative regulation of superoxide dismutase activity], in Heart, Fibroblasts (PMID 39218321)
- the compound results in increased positive regulation of apoptotic process, in Heart, Fibroblasts (PMID 39218321)
- Spironolactone inhibits the reaction [the compound results in increased positive regulation of apoptotic process], in Heart, Fibroblasts (PMID 39218321)
- Ursolic Acid inhibits the reaction [the compound results in increased positive regulation of apoptotic process], in Heart, Fibroblasts (PMID 39218321)
- the compound results in increased positive regulation of cardiac muscle hypertrophy, in Myocytes, Cardiac (PMID 37269933)
- celastrol methyl ester inhibits the reaction [the compound results in increased positive regulation of cardiac muscle hypertrophy], in Myocytes, Cardiac (PMID 37269933)
- PPARA protein promotes the reaction [celastrol methyl ester inhibits the reaction [the compound results in increased positive regulation of cardiac muscle hypertrophy]], in Myocytes, Cardiac (PMID 37269933)
- the compound results in increased positive regulation of fibroblast migration, in Heart, Fibroblasts (PMID 39218321)
- Ursolic Acid inhibits the reaction [the compound results in increased positive regulation of fibroblast migration], in Heart, Fibroblasts (PMID 39218321)
- the compound results in increased positive regulation of lipid catabolic process, in Heart, Fibroblasts (PMID 39218321)
- Spironolactone inhibits the reaction [the compound results in increased positive regulation of lipid catabolic process], in Heart, Fibroblasts (PMID 39218321)
- Ursolic Acid inhibits the reaction [the compound results in increased positive regulation of lipid catabolic process], in Heart, Fibroblasts (PMID 39218321)
- the compound results in increased positive regulation of response to oxidative stress, in Heart, Fibroblasts (PMID 39218321)
- Spironolactone inhibits the reaction [the compound results in increased positive regulation of response to oxidative stress], in Heart, Fibroblasts (PMID 39218321)
- Ursolic Acid inhibits the reaction [the compound results in increased positive regulation of response to oxidative stress], in Heart, Fibroblasts (PMID 39218321)

Compound: Angiotensin II (MeSH D000804)
